MNXR173121: R06113

Reaction: beta-D-glucose 6-phosphate + beta-D-glucose = alpha,alpha-trehalose 6-phosphate + H2O
Mass and charge balanced.
EC numbers: 3.2.1.122 (maltose-6'-phosphate glucosidase); 3.2.1.93 (alpha,alpha-phosphotrehalase)

The same reaction in each source database:
- ModelSEED rxn15074 (R06113; alpha,alpha-phosphotrehalase; alpha,alpha-trehalose-6-phosphate phosphoglucohydrolase; phosphotrehalase): H2O + Trehalose 6-phosphate = beta-D-Glucose + beta-D-Glucose 6-phosphate
